Text mining of the figure suggests these Homo sapiens genes: TMPRSS6, HFE, TFR2

Caption: Graphic representation of the hepatic Hepc pathway in conditions of systemic iron increase. The iron signaling proteins (Fe2Tf and Bmps) interact with iron sensors (Tfr1, Hfe, Tfr2, BmpRs) and their co-activator (mHjv) to promote Hepc production. Hepc, secreted by hepatocytes, is transported in plasma and binds iron exporter Fpn1 on duodenal and reticuloendothelial cell surfaces causing its internalization and intracellular degradation. As a consequence, iron remains entrapped in these cells, systemically reducing the metal availability.
Paper: The Functional Versatility of Transferrin Receptor 2 and Its Therapeutic Value. Antonella Roetto, et al. Pharmaceuticals (Basel). 2018 Dec;11(4):115. PMC6316356, Figure 2
Pathway figure: Graphic representation of the hepatic Hepc pathway in conditions of systemic iron increase
